# ylbH regulon

Organism: Geobacillus kaustophilus HTA426
Source: RegPrecise 3
Regulator type: RNA regulatory element
Size: 2 genes in 1 operons
Method: comparative genomics reconstruction; positions are relative to the first gene's start codon

Regulated operons:
- ylbH-coaD. Element: CAAAAAAAACCTTGC... at -330 (score 83.8). Genes: ylbH (GK1098): Ribosomal RNA small subunit methyltransferase D (EC 2.1.1.-); coaD (GK1099): Phosphopantetheine adenylyltransferase (EC 2.7.7.3).

Regulator family: RF00516
Regulog: ylbH - Bacillales
